Organism: Gloeothece citriformis (strain PCC 7424) (Cyanothece sp. (strain PCC 7424))

Sub-pathway: (R)-lactate from methylglyoxal
Step 2 of 2: Hydroxyacylglutathione hydrolase, gene gloB (PCC7424_4875), UniProt B7KEB4, EC 3.1.2.6
  an S-(2-hydroxyacyl)glutathione + H2O = a 2-hydroxy carboxylate + glutathione + H(+) [RHEA:21864]
  Cofactors: Zn(2+)
  Function: Thiolesterase that catalyzes the hydrolysis of S-D-lactoyl-glutathione to form glutathione and D-lactic acid.
  Evidence for the pathway: by sequence model

Pathway: methylglyoxal degradation (secondary metabolite metabolism) in Gloeothece citriformis (strain PCC 7424) (Cyanothece sp. (strain PCC 7424)).
